TRIM11: innate immunity interactions
Curated in InnateDB. Organism: Homo sapiens.

ZNF187 interacts with TRIM11 (physical association). anti tag coimmunoprecipitation, epithelial cell, embryonic kidney cell line, PMID 26186194